Pathway: lipoprotein biosynthesis (signal peptide cleavage)
Organism: Vibrio cholerae serotype O1 (strain ATCC 39315 / El Tor Inaba N16961)

Class: Protein modification

Member: Lipoprotein signal peptidase, gene lspA (VC_0683), UniProt Q9KU46, EC 3.4.23.36
  Release of signal peptides from bacterial membrane prolipoproteins. Hydrolyzes -Xaa-Yaa-Zaa-|-(S,diacylglyceryl)Cys-, in which Xaa is hydrophobic (preferably Leu), and Yaa (Ala or Ser) and Zaa (Gly or Ala) have small, neutral side chains.
  Location: Cell inner membrane; Multi-pass membrane protein
  Function: This protein specifically catalyzes the removal of signal peptides from prolipoproteins.
  Evidence for the pathway: by sequence model
